Organism: Homo sapiens
Source: DisGeNet, disease

Members (5):
- ALDH5A1, ATP7A, CNDP1, GDNF, PITX3

Category: Focal Neurologic Deficits